NOG1 (SGD:S000006014)
Organism: Saccharomyces cerevisiae S288C
Type: Gene Ontology causal activity model

Annotated activities:
- NOG1 has GTP binding [PMID 11112701]
- NOG1 acts in ribosomal subunit export from nucleus [PMID 12773575]
- NOG1 acts in ribosomal large subunit biogenesis [PMID 16888624]
- NOG1 acts in rRNA processing [PMID 12773575]
- NOG1 acts in assembly of large subunit precursor of preribosome [PMID 22735702]
Other statements:
- NOG1 (located in cytoplasm) [PMID 31909713]
- NOG1 (located in nucleolus) [PMID 11112701]
- NOG1 (part of preribosome, large subunit precursor) [PMID 11583614]